quinoxyfen
Homo sapiens, Comparative Toxicogenomics Database, MeSH C470613

Quinoxyfen binds to protein:
- CAT, SHBG (PMID 32278787)

Quinoxyfen results in decreased activity of protein:
- DIO2, DIO3 (PMID 30561685)

Quinoxyfen results in increased expression of mRNA:
- PPARG (PMID 32473317)

Quinoxyfen results in increased activity of protein:
- RARA (PMID 20143881)

Interactions in context:
- quinoxyfen inhibits the reaction [Dihydrotestosterone results in increased expression of AR mRNA] (PMID 21310686)
- [Sulfur co-treated with quinoxyfen co-treated with dimethomorph] results in decreased expression of BCL2 mRNA (PMID 35564597)
- [Sulfur co-treated with quinoxyfen] results in decreased expression of BCL2 mRNA (PMID 35564597)
- [quinoxyfen co-treated with Biotin co-treated with Pantothenic Acid co-treated with Dexamethasone co-treated with INS1 protein co-treated with 1-Methyl-3-isobutylxanthine co-treated with Thyroxine co-treated with TF protein] results in increased expression of CIDEC mRNA (PMID 34323617)
- [N-(2,3-dichloro-4-hydroxyphenyl)-1-methylcyclohexanecarboxamide co-treated with pyrimethanil co-treated with Fenitrothion co-treated with triadimefon co-treated with quinoxyfen co-treated with penconazole] results in increased expression of CYP3A4 mRNA (PMID 25028461)
- [quinoxyfen co-treated with Biotin co-treated with Pantothenic Acid co-treated with Dexamethasone co-treated with INS1 protein co-treated with 1-Methyl-3-isobutylxanthine co-treated with Thyroxine co-treated with TF protein] results in decreased expression of SDHA protein (PMID 34323617)
- [Sulfur co-treated with quinoxyfen co-treated with dimethomorph] results in decreased expression of NFE2L2 mRNA (PMID 35564597)
- [Sulfur co-treated with quinoxyfen] results in increased expression of NFE2L2 mRNA (PMID 35564597)
- [N-(2,3-dichloro-4-hydroxyphenyl)-1-methylcyclohexanecarboxamide co-treated with pyrimethanil co-treated with Fenitrothion co-treated with triadimefon co-treated with quinoxyfen co-treated with penconazole] results in increased activity of NR1I2 protein (PMID 25028461)

Effects on cell and tissue processes:
- [Sulfur co-treated with quinoxyfen co-treated with dimethomorph] results in increased apoptotic process, in Hep G2 Cells (PMID 35564597)
- [Sulfur co-treated with quinoxyfen co-treated with dimethomorph] results in increased apoptotic process, in A549 Cells (PMID 35564597)
- [quinoxyfen co-treated with Biotin co-treated with Pantothenic Acid co-treated with Dexamethasone co-treated with INS1 protein co-treated with 1-Methyl-3-isobutylxanthine co-treated with Thyroxine co-treated with TF protein] affects cellular lipid metabolic process, in Adipocytes, Cells, Cultured (PMID 34323617)
- [[quinoxyfen co-treated with Biotin co-treated with Pantothenic Acid co-treated with Dexamethasone co-treated with INS1 protein co-treated with 1-Methyl-3-isobutylxanthine co-treated with Thyroxine co-treated with TF protein] affects cellular lipid metabolic process] which results in increased abundance of Lipids, in Adipocytes, Cells, Cultured (PMID 34323617)
- [Sulfur co-treated with quinoxyfen co-treated with dimethomorph] results in decreased cellular metabolic process, in Hep G2 Cells (PMID 35564597)
- [Sulfur co-treated with quinoxyfen co-treated with dimethomorph] results in decreased cellular metabolic process, in A549 Cells (PMID 35564597)
- [Sulfur co-treated with quinoxyfen] results in increased cellular metabolic process, in Hep G2 Cells (PMID 35564597)
- [Sulfur co-treated with quinoxyfen] results in increased cellular metabolic process, in A549 Cells (PMID 35564597)
- quinoxyfen results in increased cellular response to DNA damage stimulus, in HCT116 Cells (PMID 19591892)
- [quinoxyfen co-treated with Biotin co-treated with Pantothenic Acid co-treated with Dexamethasone co-treated with INS1 protein co-treated with 1-Methyl-3-isobutylxanthine co-treated with Thyroxine co-treated with TF protein] affects fatty acid transport, in Adipocytes, Cells, Cultured (PMID 34323617)
- [[quinoxyfen co-treated with Biotin co-treated with Pantothenic Acid co-treated with Dexamethasone co-treated with INS1 protein co-treated with 1-Methyl-3-isobutylxanthine co-treated with Thyroxine co-treated with TF protein] affects fatty acid transport] which results in decreased import of Fatty Acids, in Adipocytes, Cells, Cultured (PMID 34323617)
- [quinoxyfen co-treated with Biotin co-treated with Pantothenic Acid co-treated with Dexamethasone co-treated with INS1 protein co-treated with 1-Methyl-3-isobutylxanthine co-treated with Thyroxine co-treated with TF protein] results in decreased mitochondrion organization, in Adipocytes, Cells, Cultured (PMID 34323617)
- [[quinoxyfen co-treated with Biotin co-treated with Pantothenic Acid co-treated with Dexamethasone co-treated with INS1 protein co-treated with 1-Methyl-3-isobutylxanthine co-treated with Thyroxine co-treated with TF protein] results in decreased mitochondrion organization] which results in decreased expression of SDHA protein, in Adipocytes, Cells, Cultured (PMID 34323617)
- [Sulfur co-treated with quinoxyfen co-treated with dimethomorph] results in increased necrotic cell death, in Hep G2 Cells (PMID 35564597)
- [Sulfur co-treated with quinoxyfen] affects reactive oxygen species metabolic process, in Hep G2 Cells, Intracellular Space (PMID 35564597)
- [Sulfur co-treated with quinoxyfen] affects reactive oxygen species metabolic process, in A549 Cells, Intracellular Space (PMID 35564597)
- [[Sulfur co-treated with quinoxyfen] affects reactive oxygen species metabolic process] which results in decreased abundance of Reactive Oxygen Species, in Hep G2 Cells, Intracellular Space (PMID 35564597)
- [[Sulfur co-treated with quinoxyfen] affects reactive oxygen species metabolic process] which results in decreased abundance of Reactive Oxygen Species, in A549 Cells, Intracellular Space (PMID 35564597)
- [Sulfur co-treated with quinoxyfen co-treated with dimethomorph] affects reactive oxygen species metabolic process, in Hep G2 Cells, Intracellular Space (PMID 35564597)
- [Sulfur co-treated with quinoxyfen co-treated with dimethomorph] affects reactive oxygen species metabolic process, in A549 Cells, Intracellular Space (PMID 35564597)
- [[Sulfur co-treated with quinoxyfen co-treated with dimethomorph] affects reactive oxygen species metabolic process] which results in decreased abundance of Reactive Oxygen Species, in Hep G2 Cells, Intracellular Space (PMID 35564597)
- [[Sulfur co-treated with quinoxyfen co-treated with dimethomorph] affects reactive oxygen species metabolic process] which results in decreased abundance of Reactive Oxygen Species, in A549 Cells, Intracellular Space (PMID 35564597)
- [Sulfur co-treated with quinoxyfen co-treated with dimethomorph] affects regulation of mitochondrial membrane potential, in Hep G2 Cells, Mitochondria (PMID 35564597)
